D-aminoacyl-tRNA deacylase
Rhea reaction RHEA:13953 (part 2 of 3)

Enzyme classification: EC 3.1.1.96, D-aminoacyl-tRNA deacylase
Equation: a D-aminoacyl-tRNA + H2O = a tRNA + a D-alpha-amino acid + H(+)
Participants:
- a D-aminoacyl-tRNA: GENERIC:10124; reactive part O-adenylyl-D-amino acid group (CHEBI:79333)
- H2O [water]: CHEBI:15377; formula H2O, charge 0; SMILES O
- a tRNA: GENERIC:10123; reactive part AMP 3'-end residue (CHEBI:78442)
- a D-alpha-amino acid [D-α-amino acid zwitterion]: CHEBI:59871; formula C2H4NO2R, charge 0; SMILES *[C@@H]([NH3+])C(=O)[O-]
- H(+) [hydron]: CHEBI:15378; formula H, charge 1; SMILES [H+]
Reaction SMILES (left to right): *[C@@H]([NH3+])C(=O)O[C@H]1[C@@H](O)[C@H](N2C=NC3=C2N=CN=C3N)O[C@@H]1COP(*)(=O)[O-].[H]O[H]>>*P(=O)([O-])OC[C@H]1O[C@@H](N2C=NC3=C(N)N=CN=C32)[C@H](O)[C@@H]1O.*[C@@H]([NH3+])C(=O)[O-].[H+]
Status: approved, chemically balanced.
Gene Ontology function: GO:0051499 D-aminoacyl-tRNA deacylase activity
Cross-references: EcoCyc RXN-15041; MetaCyc RXN-15041
General form of 4 reaction(s):
- D-tyrosyl-tRNA(Tyr) + H2O = D-tyrosine + tRNA(Tyr) (RHEA:25347)
- D-phenylalanyl-tRNA(Phe) + H2O = tRNA(Phe) + D-phenylalanine + H(+) (RHEA:69791)
- D-aspartyl-tRNA(Asp) + H2O = tRNA(Asp) + D-aspartate + H(+) (RHEA:69795)
- D-tryptophanyl-tRNA(Trp) + H2O = tRNA(Trp) + D-tryptophan (RHEA:69799)

- Escherichia coli O7:K1 (strain IAI39 / ExPEC): dtd, D-aminoacyl-tRNA deacylase (B7NUY4; by sequence model)
- Escherichia coli O8 (strain IAI1): dtd, D-aminoacyl-tRNA deacylase (B7M686; by sequence model)
- Escherichia coli O81 (strain ED1a): dtd, D-aminoacyl-tRNA deacylase (B7N2M8; by sequence model)
- Escherichia coli O9:H4 (strain HS): dtd, D-aminoacyl-tRNA deacylase (A8A6Y8; by sequence model)
- Escherichia fergusonii (strain ATCC 35469 / DSM 13698 / CCUG 18766 / IAM 14443 / JCM 21226 / LMG 7866 / NBRC 102419 / NCTC 12128 / CDC 0568-73): dtd, D-aminoacyl-tRNA deacylase (B7LVG2; by sequence model)
- Exiguobacterium artemiae (strain DSM 17290 / CCUG 55495 / CIP 109462 / JCM 13490 / 255-15) (Exiguobacterium sibiricum): dtd, D-aminoacyl-tRNA deacylase (B1YJF9; by sequence model)
- Exiguobacterium sp. (strain ATCC BAA-1283 / AT1b): dtd, D-aminoacyl-tRNA deacylase (C4L533; by sequence model)
- Fervidobacterium nodosum (strain ATCC 35602 / DSM 5306 / Rt17-B1): dtd, D-aminoacyl-tRNA deacylase (A7HLZ9; by sequence model)
- Finegoldia magna (strain ATCC 29328 / DSM 20472 / WAL 2508) (Peptostreptococcus magnus): dtd, D-aminoacyl-tRNA deacylase (B0S1I7; by sequence model)
- Flavobacterium johnsoniae (strain ATCC 17061 / DSM 2064 / JCM 8514 / BCRC 14874 / CCUG 350202 / NBRC 14942 / NCIMB 11054 / UW101) (Cytophaga johnsonae): dtd, D-aminoacyl-tRNA deacylase (A5FMN0; by sequence model)
- Flavobacterium psychrophilum (strain ATCC 49511 / DSM 21280 / CIP 103535 / JIP02/86): dtd, D-aminoacyl-tRNA deacylase (A6GW89; by sequence model)
- Francisella philomiragia subsp. philomiragia (strain ATCC 25017 / CCUG 19701 / FSC 153 / O#319-036): dtd, D-aminoacyl-tRNA deacylase (B0TW90; by sequence model)
- Francisella tularensis subsp. holarctica (strain FTNF002-00 / FTA): dtd, D-aminoacyl-tRNA deacylase (A7N982; by sequence model)
- Francisella tularensis subsp. holarctica (strain LVS): dtd, D-aminoacyl-tRNA deacylase (Q2A5Z4; by sequence model)
- Francisella tularensis subsp. holarctica (strain OSU18): dtd, D-aminoacyl-tRNA deacylase (Q0BP79; by sequence model)
- Francisella tularensis subsp. novicida (strain ATCC 15482 / CCUG 33449 / U112): dtd, D-aminoacyl-tRNA deacylase (A0Q402; by sequence model)
- Francisella tularensis subsp. tularensis (strain WY96-3418): dtd, D-aminoacyl-tRNA deacylase (A4J0B0; by sequence model)
- Fusobacterium nucleatum subsp. nucleatum (strain ATCC 25586 / DSM 15643 / BCRC 10681 / CIP 101130 / JCM 8532 / KCTC 2640 / LMG 13131 / VPI 4355): dtd, D-aminoacyl-tRNA deacylase (Q8RGF0; by sequence model)
- Geobacillus kaustophilus (strain HTA426): dtd, D-aminoacyl-tRNA deacylase (Q5KWS4; by sequence model)
- Geobacillus sp. (strain WCH70): dtd, D-aminoacyl-tRNA deacylase (C5D512; by sequence model)
- Geobacillus thermodenitrificans (strain NG80-2): dtd, D-aminoacyl-tRNA deacylase (A4IR99; by sequence model)
- Geobacter metallireducens (strain ATCC 53774 / DSM 7210 / GS-15): dtd, D-aminoacyl-tRNA deacylase (Q39RA1; by sequence model)
- Geobacter sp. (strain M21): dtd, D-aminoacyl-tRNA deacylase (C6DYE1; by sequence model)
- Geobacter sulfurreducens (strain ATCC 51573 / DSM 12127 / PCA): dtd, D-aminoacyl-tRNA deacylase (Q74FT1; by sequence model)
- Geotalea daltonii (strain DSM 22248 / JCM 15807 / FRC-32) (Geobacter daltonii): dtd, D-aminoacyl-tRNA deacylase (B9M4M9; by sequence model)
- Geotalea uraniireducens (strain Rf4) (Geobacter uraniireducens): dtd, D-aminoacyl-tRNA deacylase (A5GC79; by sequence model)
- Glaesserella parasuis serovar 5 (strain SH0165) (Haemophilus parasuis): dtd, D-aminoacyl-tRNA deacylase (B8F6K3; by sequence model)
- Gloeothece citriformis (strain PCC 7424) (Cyanothece sp. (strain PCC 7424)): dtd, D-aminoacyl-tRNA deacylase (B7KKT8; by sequence model)
- Haemophilus ducreyi (strain 35000HP / ATCC 700724): dtd, D-aminoacyl-tRNA deacylase (Q7VN41; by sequence model)
- Haemophilus influenzae (strain 86-028NP): dtd, D-aminoacyl-tRNA deacylase (Q4QMP6; by sequence model)
- Haemophilus influenzae (strain ATCC 51907 / DSM 11121 / KW20 / Rd): dtd, D-aminoacyl-tRNA deacylase (P44814; by sequence model)
- Haemophilus influenzae (strain PittEE): dtd, D-aminoacyl-tRNA deacylase (A5UE61; by sequence model)
- Haemophilus influenzae (strain PittGG): dtd, D-aminoacyl-tRNA deacylase (A5UHF9; by sequence model)
- Hahella chejuensis (strain KCTC 2396): dtd, D-aminoacyl-tRNA deacylase (Q2SN53; by sequence model)
- Halalkalibacterium halodurans (strain ATCC BAA-125 / DSM 18197 / FERM 7344 / JCM 9153 / C-125) (Bacillus halodurans): dtd, D-aminoacyl-tRNA deacylase (Q9KDH0; by sequence model)
- Haloarcula marismortui (strain ATCC 43049 / DSM 3752 / JCM 8966 / VKM B-1809) (Halobacterium marismortui): dtdA, D-aminoacyl-tRNA deacylase (Q5V452; by sequence model)
- Halobacterium salinarum (strain ATCC 29341 / DSM 671 / R1): dtdA, D-aminoacyl-tRNA deacylase (B0R384; by sequence model)
- Halobacterium salinarum (strain ATCC 700922 / JCM 11081 / NRC-1) (Halobacterium halobium): dtdA, D-aminoacyl-tRNA deacylase (Q9HS70; by sequence model)
- Haloquadratum walsbyi (strain DSM 16790 / HBSQ001): dtdA, D-aminoacyl-tRNA deacylase (Q18KS1; by sequence model)
- Halorhodospira halophila (strain DSM 244 / SL1) (Ectothiorhodospira halophila (strain DSM 244 / SL1)): dtd, D-aminoacyl-tRNA deacylase (A1WW09; by sequence model)
- Halorubrum lacusprofundi (strain ATCC 49239 / DSM 5036 / JCM 8891 / ACAM 34): dtdA, D-aminoacyl-tRNA deacylase (B9LV23; by sequence model)
- Halothermothrix orenii (strain H 168 / OCM 544 / DSM 9562): dtd, D-aminoacyl-tRNA deacylase (B8CXE9; by sequence model)
- Heliobacterium modesticaldum (strain ATCC 51547 / Ice1): dtd, D-aminoacyl-tRNA deacylase (B0TF85; by sequence model)
- Herminiimonas arsenicoxydans: dtd, D-aminoacyl-tRNA deacylase (A4G1U1; by sequence model)
- Herpetosiphon aurantiacus (strain ATCC 23779 / DSM 785 / 114-95): dtd, D-aminoacyl-tRNA deacylase (A9B6D5; by sequence model)
- Histophilus somni (strain 129Pt) (Haemophilus somnus): dtd, D-aminoacyl-tRNA deacylase (Q0I2T9; by sequence model)
- Histophilus somni (strain 2336) (Haemophilus somnus): dtd, D-aminoacyl-tRNA deacylase (B0UTI6; by sequence model)
- Hydrogenovibrio crunogenus (strain DSM 25203 / XCL-2) (Thiomicrospira crunogena): dtd, D-aminoacyl-tRNA deacylase (Q31JB0; by sequence model)
- Hyperthermus butylicus (strain DSM 5456 / JCM 9403 / PLM1-5): dtdA, D-aminoacyl-tRNA deacylase (A2BKX3; by sequence model)
- Idiomarina loihiensis (strain ATCC BAA-735 / DSM 15497 / L2-TR): dtd, D-aminoacyl-tRNA deacylase (Q5QV32; by sequence model)
- Ignicoccus hospitalis (strain KIN4/I / DSM 18386 / JCM 14125): dtdA, D-aminoacyl-tRNA deacylase (A8ABM7; by sequence model)
- Jannaschia sp. (strain CCS1): dtd, D-aminoacyl-tRNA deacylase (Q28NX0; by sequence model)
- Janthinobacterium sp. (strain Marseille) (Minibacterium massiliensis): dtd, D-aminoacyl-tRNA deacylase (A6SUP6; by sequence model)
- Kineococcus radiotolerans (strain ATCC BAA-149 / DSM 14245 / SRS30216): dtd, D-aminoacyl-tRNA deacylase (A6W6D7; by sequence model)
- Klebsiella pneumoniae subsp. pneumoniae (strain ATCC 700721 / MGH 78578): dtd, D-aminoacyl-tRNA deacylase (A6TG77; by sequence model)
- Klebsiella variicola (strain 342) (Klebsiella pneumoniae): dtd, D-aminoacyl-tRNA deacylase (B5XZI4; by sequence model)
- Kluyveromyces lactis (strain ATCC 8585 / CBS 2359 / DSM 70799 / NBRC 1267 / NRRL Y-1140 / WM37) (Yeast) (Candida sphaerica): DTD1, D-aminoacyl-tRNA deacylase (Q6CRI9; by similarity)
- Kocuria rhizophila (strain ATCC 9341 / DSM 348 / NBRC 103217 / DC2201): dtd, D-aminoacyl-tRNA deacylase (B2GIA9; by sequence model)
- Korarchaeum cryptofilum (strain OPF8): dtdA, D-aminoacyl-tRNA deacylase (B1L7I3; by sequence model)
- Koribacter versatilis (strain Ellin345): dtd, D-aminoacyl-tRNA deacylase (Q1IHZ8; by sequence model)
- Kosmotoga olearia (strain ATCC BAA-1733 / DSM 21960 / TBF 19.5.1): dtd, D-aminoacyl-tRNA deacylase (C5CGW6; by sequence model)
- Lachnoclostridium phytofermentans (strain ATCC 700394 / DSM 18823 / ISDg) (Clostridium phytofermentans): dtd, D-aminoacyl-tRNA deacylase (A9KK74; by sequence model)
- Lachnospira eligens (strain ATCC 27750 / DSM 3376 / VPI C15-48 / C15-B4) (Eubacterium eligens): dtd, D-aminoacyl-tRNA deacylase (C4Z1C2; by sequence model)
- Lacticaseibacillus casei (strain BL23) (Lactobacillus casei): dtd, D-aminoacyl-tRNA deacylase (B3WEN3; by sequence model)
- Lacticaseibacillus paracasei (strain ATCC 334 / BCRC 17002 / CCUG 31169 / CIP 107868 / KCTC 3260 / NRRL B-441) (Lactobacillus paracasei): dtd, D-aminoacyl-tRNA deacylase (Q038Q9; by sequence model)
- Lactiplantibacillus plantarum (strain ATCC BAA-793 / NCIMB 8826 / WCFS1) (Lactobacillus plantarum): dtd, D-aminoacyl-tRNA deacylase (Q88VQ3; by sequence model)
- Lactobacillus acidophilus (strain ATCC 700396 / NCK56 / N2 / NCFM): dtd, D-aminoacyl-tRNA deacylase (Q5FKI6; by sequence model)
- Lactobacillus delbrueckii subsp. bulgaricus (strain ATCC 11842 / DSM 20081 / BCRC 10696 / JCM 1002 / NBRC 13953 / NCIMB 11778 / NCTC 12712 / WDCM 00102 / Lb 14): dtd, D-aminoacyl-tRNA deacylase (Q1GAH0; by sequence model)
- Lactobacillus delbrueckii subsp. bulgaricus (strain ATCC BAA-365 / Lb-18): dtd, D-aminoacyl-tRNA deacylase (Q04AV5; by sequence model)
- Lactobacillus gasseri (strain ATCC 33323 / DSM 20243 / BCRC 14619 / CIP 102991 / JCM 1131 / KCTC 3163 / NCIMB 11718 / NCTC 13722 / AM63): dtd, D-aminoacyl-tRNA deacylase (Q043X5; by sequence model)
- Lactobacillus helveticus (strain DPC 4571): dtd, D-aminoacyl-tRNA deacylase (A8YUZ8; by sequence model)
- Lactobacillus johnsonii (strain CNCM I-12250 / La1 / NCC 533): dtd, D-aminoacyl-tRNA deacylase (Q74IX3; by sequence model)
- Lactococcus lactis subsp. cremoris (strain MG1363): dtd, D-aminoacyl-tRNA deacylase (A2RHI6; by sequence model)
- Lactococcus lactis subsp. cremoris (strain SK11): dtd, D-aminoacyl-tRNA deacylase (Q033A2; by sequence model)
- Lactococcus lactis subsp. lactis (strain IL1403) (Streptococcus lactis): dtd, D-aminoacyl-tRNA deacylase (Q9CJ92; by sequence model)
- Laribacter hongkongensis (strain HLHK9): dtd, D-aminoacyl-tRNA deacylase (C1DAD5; by sequence model)
- Latilactobacillus sakei subsp. sakei (strain 23K) (Lactobacillus sakei subsp. sakei): dtd, D-aminoacyl-tRNA deacylase (Q38XN8; by sequence model)
- Legionella pneumophila (strain Corby): dtd, D-aminoacyl-tRNA deacylase (A5ID02; by sequence model)
- Legionella pneumophila (strain Lens): dtd, D-aminoacyl-tRNA deacylase (Q5WVK6; by sequence model)
- Legionella pneumophila (strain Paris): dtd, D-aminoacyl-tRNA deacylase (Q5X472; by sequence model)
- Legionella pneumophila subsp. pneumophila (strain Philadelphia 1 / ATCC 33152 / DSM 7513): dtd, D-aminoacyl-tRNA deacylase (Q5ZUF4; by sequence model)
- Leuconostoc citreum (strain KM20): dtd, D-aminoacyl-tRNA deacylase (B1MZI4; by sequence model)
- Leuconostoc mesenteroides subsp. mesenteroides (strain ATCC 8293 / DSM 20343 / BCRC 11652 / CCM 1803 / JCM 6124 / NCDO 523 / NBRC 100496 / NCIMB 8023 / NCTC 12954 / NRRL B-1118 / 37Y): dtd, D-aminoacyl-tRNA deacylase (Q03WG3; by sequence model)
- Levilactobacillus brevis (strain ATCC 367 / BCRC 12310 / CIP 105137 / JCM 1170 / LMG 11437 / NCIMB 947 / NCTC 947) (Lactobacillus brevis): dtd, D-aminoacyl-tRNA deacylase (Q03SF0; by sequence model)
- Ligilactobacillus salivarius (strain UCC118) (Lactobacillus salivarius): dtd, D-aminoacyl-tRNA deacylase (Q1WTX9; by sequence model)
- Limosilactobacillus fermentum (strain NBRC 3956 / LMG 18251) (Lactobacillus fermentum): dtd, D-aminoacyl-tRNA deacylase (B2GBW6; by sequence model)
- Limosilactobacillus reuteri (strain DSM 20016) (Lactobacillus reuteri): dtd, D-aminoacyl-tRNA deacylase (A5VJG2; by sequence model)
- Limosilactobacillus reuteri subsp. reuteri (strain JCM 1112) (Lactobacillus reuteri): dtd, D-aminoacyl-tRNA deacylase (B2G6X7; by sequence model)
- Listeria innocua serovar 6a (strain ATCC BAA-680 / CLIP 11262): dtd, D-aminoacyl-tRNA deacylase (Q92BJ1; by sequence model)
- Listeria monocytogenes serotype 4a (strain HCC23): dtd, D-aminoacyl-tRNA deacylase (B8DHM6; by sequence model)
- Listeria monocytogenes serotype 4b (strain CLIP80459): dtd, D-aminoacyl-tRNA deacylase (C1KVG9; by sequence model)
- Listeria monocytogenes serotype 4b (strain F2365): dtd, D-aminoacyl-tRNA deacylase (Q71ZE8; by sequence model)
- Listeria monocytogenes serovar 1/2a (strain ATCC BAA-679 / EGD-e): dtd, D-aminoacyl-tRNA deacylase (Q93RD9; by sequence model)
- Listeria welshimeri serovar 6b (strain ATCC 35897 / DSM 20650 / CCUG 15529 / CIP 8149 / NCTC 11857 / SLCC 5334 / V8): dtd, D-aminoacyl-tRNA deacylase (A0AIX1; by sequence model)
- Lysinibacillus sphaericus (strain C3-41): dtd, D-aminoacyl-tRNA deacylase (B1HV77; by sequence model)
- Macrococcoides caseolyticum (strain JCSC5402) (Macrococcus caseolyticus): dtd, D-aminoacyl-tRNA deacylase (B9E709; by sequence model)
- Magnetococcus marinus (strain ATCC BAA-1437 / JCM 17883 / MC-1): dtd, D-aminoacyl-tRNA deacylase (A0L7S8; by sequence model)
- Mannheimia succiniciproducens (strain KCTC 0769BP / MBEL55E): dtd, D-aminoacyl-tRNA deacylase (Q65WM2; by sequence model)
- Maridesulfovibrio salexigens (strain ATCC 14822 / DSM 2638 / NCIMB 8403 / VKM B-1763) (Desulfovibrio salexigens): dtd, D-aminoacyl-tRNA deacylase (C6BS14; by sequence model)
- Marinobacter nauticus (strain ATCC 700491 / DSM 11845 / VT8) (Marinobacter aquaeolei): dtd, D-aminoacyl-tRNA deacylase (A1TYQ0; by sequence model)
- Marinomonas sp. (strain MWYL1): dtd, D-aminoacyl-tRNA deacylase (A6VT94; by sequence model)
- Metallosphaera sedula (strain ATCC 51363 / DSM 5348 / JCM 9185 / NBRC 15509 / TH2): dtdA, D-aminoacyl-tRNA deacylase (A4YEU7; by sequence model)
- Methanocaldococcus jannaschii (strain ATCC 43067 / DSM 2661 / JAL-1 / JCM 10045 / NBRC 100440) (Methanococcus jannaschii): dtdA, D-aminoacyl-tRNA deacylase (Q57630; by sequence model)
- Methanococcoides burtonii (strain DSM 6242 / NBRC 107633 / OCM 468 / ACE-M): dtdA, D-aminoacyl-tRNA deacylase (Q12UQ4; by sequence model)
- Methanococcus aeolicus (strain ATCC BAA-1280 / DSM 17508 / OCM 812 / Nankai-3): dtdA, D-aminoacyl-tRNA deacylase (A6UUZ4; by sequence model)
- Methanococcus maripaludis (strain C5 / ATCC BAA-1333): dtdA, D-aminoacyl-tRNA deacylase (A4FY35; by sequence model)
- Methanococcus maripaludis (strain C7 / ATCC BAA-1331): dtdA, D-aminoacyl-tRNA deacylase (A6VFS5; by sequence model)
- Methanococcus maripaludis (strain DSM 14266 / JCM 13030 / NBRC 101832 / S2 / LL): dtdA, D-aminoacyl-tRNA deacylase (Q6LYK1; by sequence model)
- Methanococcus vannielii (strain ATCC 35089 / DSM 1224 / JCM 13029 / OCM 148 / SB): dtdA, D-aminoacyl-tRNA deacylase (A6UP03; by sequence model)
- Methanocorpusculum labreanum (strain ATCC 43576 / DSM 4855 / Z): dtdA, D-aminoacyl-tRNA deacylase (A2STU3; by sequence model)
- Methanoculleus marisnigri (strain ATCC 35101 / DSM 1498 / JR1): dtdA, D-aminoacyl-tRNA deacylase (A3CSJ1; by sequence model)
- Methanopyrus kandleri (strain AV19 / DSM 6324 / JCM 9639 / NBRC 100938): dtdA, D-aminoacyl-tRNA deacylase (P58851; by sequence model)
- Methanoregula boonei (strain DSM 21154 / JCM 14090 / 6A8): dtdA, D-aminoacyl-tRNA deacylase (A7IAL9; by sequence model)
- Methanosarcina acetivorans (strain ATCC 35395 / DSM 2834 / JCM 12185 / C2A): dtdA, D-aminoacyl-tRNA deacylase (P58850; by sequence model)
- Methanosarcina barkeri (strain Fusaro / DSM 804): dtdA, D-aminoacyl-tRNA deacylase (Q46AI3; by sequence model)
- Methanosarcina mazei (strain ATCC BAA-159 / DSM 3647 / Goe1 / Go1 / JCM 11833 / OCM 88) (Methanosarcina frisia): dtdA, D-aminoacyl-tRNA deacylase (Q8PS92; by sequence model)
- Methanosphaera stadtmanae (strain ATCC 43021 / DSM 3091 / JCM 11832 / MCB-3): dtd, D-aminoacyl-tRNA deacylase (Q2NG79; by sequence model)
- Methanosphaerula palustris (strain ATCC BAA-1556 / DSM 19958 / E1-9c): dtdA, D-aminoacyl-tRNA deacylase (B8GIX8; by sequence model)
- Methanospirillum hungatei JF-1 (strain ATCC 27890 / DSM 864 / NBRC 100397 / JF-1): dtdA, D-aminoacyl-tRNA deacylase (Q2FPX3; by sequence model)
- Methanothrix thermoacetophila (strain DSM 6194 / JCM 14653 / NBRC 101360 / PT) (Methanosaeta thermophila): dtdA, D-aminoacyl-tRNA deacylase (A0B5C3; by sequence model)
- Methylacidiphilum infernorum (isolate V4) (Methylokorus infernorum (strain V4)): dtd, D-aminoacyl-tRNA deacylase (B3DVT5; by sequence model)
- Methylibium petroleiphilum (strain ATCC BAA-1232 / LMG 22953 / PM1): dtd, D-aminoacyl-tRNA deacylase (A2SKK9; by sequence model)
- Methylococcus capsulatus (strain ATCC 33009 / NCIMB 11132 / Bath): dtd, D-aminoacyl-tRNA deacylase (Q607L6; by sequence model)
- Micrococcus luteus (strain ATCC 4698 / DSM 20030 / JCM 1464 / CCM 169 / CCUG 5858 / IAM 1056 / NBRC 3333 / NCIMB 9278 / NCTC 2665 / VKM Ac-2230) (Micrococcus lysodeikticus): dtd, D-aminoacyl-tRNA deacylase (C5CCH1; by sequence model)
- Moorella thermoacetica (strain ATCC 39073 / JCM 9320): dtd, D-aminoacyl-tRNA deacylase (Q2RHV8; by sequence model)
- Mycobacterium avium (strain 104): dtd, D-aminoacyl-tRNA deacylase (A0QGF1; by sequence model)
- Mycobacterium bovis (strain ATCC BAA-935 / AF2122/97): dtd, D-aminoacyl-tRNA deacylase (P63996; by sequence model)
- Mycobacterium bovis (strain BCG / Pasteur 1173P2): dtd, D-aminoacyl-tRNA deacylase (A1KJW2; by sequence model)
- Mycobacterium bovis (strain BCG / Tokyo 172 / ATCC 35737 / TMC 1019): dtd, D-aminoacyl-tRNA deacylase (C1APH7; by sequence model)
- Mycobacterium marinum (strain ATCC BAA-535 / M): dtd, D-aminoacyl-tRNA deacylase (B2HD97; by sequence model)
- Mycobacterium tuberculosis (strain ATCC 25177 / H37Ra): dtd, D-aminoacyl-tRNA deacylase (A5U3R6; by sequence model)
- Mycobacterium tuberculosis (strain ATCC 25618 / H37Rv): dtd, D-aminoacyl-tRNA deacylase (P9WNS9; by sequence model)
- Mycobacterium tuberculosis (strain CDC 1551 / Oshkosh): dtd, D-aminoacyl-tRNA deacylase (P9WNS8; by sequence model)
- Mycobacterium ulcerans (strain Agy99): dtd, D-aminoacyl-tRNA deacylase (A0PSA3; by sequence model)
- Mycobacteroides abscessus (strain ATCC 19977 / DSM 44196 / CCUG 20993 / CIP 104536 / JCM 13569 / NCTC 13031 / TMC 1543 / L948) (Mycobacterium abscessus): dtd, D-aminoacyl-tRNA deacylase (B1MIM7; by sequence model)
- Mycolicibacterium gilvum (strain PYR-GCK) (Mycobacterium gilvum (strain PYR-GCK)): dtd, D-aminoacyl-tRNA deacylase (A4T8S3; by sequence model)
- Mycolicibacterium paratuberculosis (strain ATCC BAA-968 / K-10) (Mycobacterium paratuberculosis): dtd, D-aminoacyl-tRNA deacylase (Q73ZI0; by sequence model)
- Mycolicibacterium smegmatis (strain ATCC 700084 / mc(2)155) (Mycobacterium smegmatis): dtd, D-aminoacyl-tRNA deacylase (A0R080; by sequence model)
- Mycolicibacterium vanbaalenii (strain DSM 7251 / JCM 13017 / BCRC 16820 / KCTC 9966 / NRRL B-24157 / PYR-1) (Mycobacterium vanbaalenii): dtd, D-aminoacyl-tRNA deacylase (A1TDH1; by sequence model)
- Myxococcus xanthus (strain DK1622): dtd, D-aminoacyl-tRNA deacylase (Q1DDE5; by sequence model)
- Natranaerobius thermophilus (strain ATCC BAA-1301 / DSM 18059 / JW/NM-WN-LF): dtd, D-aminoacyl-tRNA deacylase (B2A2F7; by sequence model)
- Natronomonas pharaonis (strain ATCC 35678 / DSM 2160 / CIP 103997 / JCM 8858 / NBRC 14720 / NCIMB 2260 / Gabara) (Halobacterium pharaonis): dtdA, D-aminoacyl-tRNA deacylase (Q3ITN8; by sequence model)
- Nautilia profundicola (strain ATCC BAA-1463 / DSM 18972 / AmH): dtd, D-aminoacyl-tRNA deacylase (B9L8Z4; by sequence model)
- Neisseria gonorrhoeae (strain ATCC 700825 / FA 1090): dtd, D-aminoacyl-tRNA deacylase (Q5F6A6; by sequence model)
- Neisseria gonorrhoeae (strain NCCP11945): dtd, D-aminoacyl-tRNA deacylase (B4RNL5; by sequence model)
- Neisseria meningitidis serogroup A / serotype 4A (strain DSM 15465 / Z2491): dtd, D-aminoacyl-tRNA deacylase (Q9JST7; by sequence model)
- Neisseria meningitidis serogroup B (strain ATCC BAA-335 / MC58): dtd, D-aminoacyl-tRNA deacylase (Q9K143; by sequence model)
- Neisseria meningitidis serogroup C / serotype 2a (strain ATCC 700532 / DSM 15464 / FAM18): dtd, D-aminoacyl-tRNA deacylase (A1KVT7; by sequence model)
- Nitratidesulfovibrio vulgaris (strain ATCC 29579 / DSM 644 / CCUG 34227 / NCIMB 8303 / VKM B-1760 / Hildenborough) (Desulfovibrio vulgaris): dtd, D-aminoacyl-tRNA deacylase (Q72C32; by sequence model)
- Nitratidesulfovibrio vulgaris (strain DP4) (Desulfovibrio vulgaris): dtd, D-aminoacyl-tRNA deacylase (A1VDX8; by sequence model)
- Nitratiruptor sp. (strain SB155-2): dtd, D-aminoacyl-tRNA deacylase (A6Q128; by sequence model)
- Nitrosococcus oceani (strain ATCC 19707 / BCRC 17464 / JCM 30415 / NCIMB 11848 / C-107): dtd, D-aminoacyl-tRNA deacylase (Q3JD71; by sequence model)
- Nocardia farcinica (strain IFM 10152): dtd, D-aminoacyl-tRNA deacylase (Q5Z1P0; by sequence model)
- Oceanobacillus iheyensis (strain DSM 14371 / CIP 107618 / JCM 11309 / KCTC 3954 / HTE831): dtd, D-aminoacyl-tRNA deacylase (Q8EPR6; by sequence model)
- Oenococcus oeni (strain ATCC BAA-331 / PSU-1): dtd, D-aminoacyl-tRNA deacylase (Q04HP9; by sequence model)
- Opitutus terrae (strain DSM 11246 / JCM 15787 / PB90-1): dtd, D-aminoacyl-tRNA deacylase (B1ZZ94; by sequence model)
- Parabacteroides distasonis (strain ATCC 8503 / DSM 20701 / CIP 104284 / JCM 5825 / NCTC 11152): dtd, D-aminoacyl-tRNA deacylase (A6LG62; by sequence model)
- Paraburkholderia phymatum (strain DSM 17167 / CIP 108236 / LMG 21445 / STM815) (Burkholderia phymatum): dtd, D-aminoacyl-tRNA deacylase (B2JGU7; by sequence model)
- Paraburkholderia phytofirmans (strain DSM 17436 / LMG 22146 / PsJN) (Burkholderia phytofirmans): dtd, D-aminoacyl-tRNA deacylase (B2SYK5; by sequence model)
- Paraburkholderia xenovorans (strain LB400): dtd, D-aminoacyl-tRNA deacylase (Q13UB7; by sequence model)
- Paracidovorax citrulli (strain AAC00-1) (Acidovorax citrulli): dtd, D-aminoacyl-tRNA deacylase (A1TUZ5; by sequence model)
- Paracoccus denitrificans (strain Pd 1222): dtd, D-aminoacyl-tRNA deacylase (A1B2U5; by sequence model)
- Pasteurella multocida (strain Pm70): dtd, D-aminoacyl-tRNA deacylase (Q9CKK0; by sequence model)
- Pectobacterium atrosepticum (strain SCRI 1043 / ATCC BAA-672) (Erwinia carotovora subsp. atroseptica): dtd, D-aminoacyl-tRNA deacylase (Q6DB68; by sequence model)
- Pectobacterium carotovorum subsp. carotovorum (strain PC1): dtd, D-aminoacyl-tRNA deacylase (C6DJD2; by sequence model)
- Pediococcus pentosaceus (strain ATCC 25745 / CCUG 21536 / LMG 10740 / 183-1w): dtd, D-aminoacyl-tRNA deacylase (Q03F48; by sequence model)
- Pelobacter propionicus (strain DSM 2379 / NBRC 103807 / OttBd1): dtd, D-aminoacyl-tRNA deacylase (A1ALA7; by sequence model)
- Pelotomaculum thermopropionicum (strain DSM 13744 / JCM 10971 / SI): dtd, D-aminoacyl-tRNA deacylase (A5D3E0; by sequence model)
- Persephonella marina (strain DSM 14350 / EX-H1): dtd, D-aminoacyl-tRNA deacylase (C0QT00; by sequence model)
- Petrotoga mobilis (strain DSM 10674 / SJ95): dtd, D-aminoacyl-tRNA deacylase (A9BIE9; by sequence model)
- Phocaeicola vulgatus (strain ATCC 8482 / DSM 1447 / JCM 5826 / CCUG 4940 / NBRC 14291 / NCTC 11154) (Bacteroides vulgatus): dtd, D-aminoacyl-tRNA deacylase (A6KZN7; by sequence model)
- Photobacterium profundum (strain SS9): dtd, D-aminoacyl-tRNA deacylase (Q6LLR9; by sequence model)
- Photorhabdus laumondii subsp. laumondii (strain DSM 15139 / CIP 105565 / TT01) (Photorhabdus luminescens subsp. laumondii): dtd, D-aminoacyl-tRNA deacylase (Q7N9S2; by sequence model)
- Picosynechococcus sp. (strain ATCC 27264 / PCC 7002 / PR-6) (Agmenellum quadruplicatum): dtd, D-aminoacyl-tRNA deacylase (B1XM75; by sequence model)
- Picrophilus torridus (strain ATCC 700027 / DSM 9790 / JCM 10055 / NBRC 100828 / KAW 2/3): dtdA, D-aminoacyl-tRNA deacylase (Q6L1F5; by sequence model)
- Polaromonas naphthalenivorans (strain CJ2): dtd, D-aminoacyl-tRNA deacylase (A1VJK0; by sequence model)
- Polaromonas sp. (strain JS666 / ATCC BAA-500): dtd, D-aminoacyl-tRNA deacylase (Q124Q1; by sequence model)
- Porphyromonas gingivalis (strain ATCC 33277 / DSM 20709 / CIP 103683 / JCM 12257 / NCTC 11834 / 2561): dtd, D-aminoacyl-tRNA deacylase (B2RM63; by sequence model)
- Porphyromonas gingivalis (strain ATCC BAA-308 / W83): dtd, D-aminoacyl-tRNA deacylase (Q7MTG7; by sequence model)
- Prosthecochloris aestuarii (strain DSM 271 / SK 413): dtd, D-aminoacyl-tRNA deacylase (B4S4I3; by sequence model)
- Proteus mirabilis (strain HI4320): dtd, D-aminoacyl-tRNA deacylase (B4EZB4; by sequence model)
- Protochlamydia amoebophila (strain UWE25): dtd, D-aminoacyl-tRNA deacylase (Q6MEB9; by sequence model)
- Pseudoalteromonas atlantica (strain T6c / ATCC BAA-1087): dtd, D-aminoacyl-tRNA deacylase (Q15NT8; by sequence model)
- Pseudoalteromonas translucida (strain TAC 125): dtd, D-aminoacyl-tRNA deacylase (Q3IJ42; by sequence model)
- Pseudomonas aeruginosa (strain ATCC 15692 / DSM 22644 / CIP 104116 / JCM 14847 / LMG 12228 / 1C / PRS 101 / PAO1): dtd, D-aminoacyl-tRNA deacylase (Q9HUA4; by sequence model)
- Pseudomonas aeruginosa (strain LESB58): dtd, D-aminoacyl-tRNA deacylase (B7V3H2; by sequence model)
- Pseudomonas aeruginosa (strain UCBPP-PA14): dtd, D-aminoacyl-tRNA deacylase (Q02ET8; by sequence model)
- Pseudomonas entomophila (strain DSM 28517 / CCUG 61470 / CECT 7985 / L48): dtd, D-aminoacyl-tRNA deacylase (Q1I3R4; by sequence model)
- Pseudomonas fluorescens (strain ATCC BAA-477 / NRRL B-23932 / Pf-5): dtd, D-aminoacyl-tRNA deacylase (Q4KJM7; by sequence model)
- Pseudomonas fluorescens (strain Pf0-1): dtd, D-aminoacyl-tRNA deacylase (Q3KJE0; by sequence model)
